diquafosol
Type: synthetic organic

Targets:
P2Y2 receptor [P2RY2] (agonist, full agonist, family selective; pEC50 7.0; human; PMID 11206448)
P2Y4 receptor [P2RY4] (agonist, full agonist, family selective; pEC50 6.4; human; PMID 16475938)